SynGO synapse annotation of Cplx3
Organism: Mus musculus
Type: Gene Ontology causal activity model
Rationale: Complexin-3 is expressed in different brain regions in rat (Fig.2B, 3) and mice (3D). Subcellular fractionation demonstrates the presence of Complexin-3 in the cytosolic synaptic fraction (LS2, comparable to Complexin-1/2), but is is also enriched in the light membrane pellet (P3), but also detectable in the crude synaptic vesicular fraction (LP2), and in synaptic membranes (LP1 and SPM; Fig. 3 E). In the retina, Complexin-3 co-localizes with the presynaptic SV marker VgluT1 in the inner plexiform layer (rod bipolar cells, IHC, Fig.4). Complexin-3 is farnesylated at the CAAX-box motifs at their COOH terminus (HEK cell assay, Fig.5). In comparison to Complexin-1/2, overexpressed, farnesylated Complexin-3 is localized to synapses in mouse hippocampal cultures (colocalized with the SV marker synaptophysin by ICC). Overexpression of a mutated Complexin-3 variant that cannot be farnesylated, is diffusely distributed throughout the neuron like Complexin-1/2 (Fig. 7). Polyclonal antisera directed against CPXs III and IV were generated with His-tagged fusion proteins as antigens (Eurogentech). There is cross-reactivity of the antibody between Complexin-3 and -4, but only Complexin-3 is expressed in the brain (Fig.3B). 21/8/2017 Pim In Fig.8 Complexin-3 is shown to be able to rescue a Complexin-1/2 DKO phenotype, which adds to the inference of SV and plasma membrane localization (this is wherer SV fusion takes place). Experimental description: Rat and mouse: cDNA: Using primers designed on the basis of the human cDNA sequences of CPXs III and IV, the corresponding mouse cDNAs were amplified from mouse brain QUICK-Clone cDNA ... Northern blots: Rat multiple tissue RNA blots (CLONTECH Laboratories, Inc.) were used... rat cortex subcellular fractions... mouse neuron cultures - (Dresbach et al., 2003; PMID: 12812759)...
Gene products: Cplx3

Annotated activities:
1. activity of Cplx3 [cell fractionation, cell-based assay, cell-free assay, confocal microscopy, direct assay, immunodetection assay, knockout, over expression analysis, qualitative western immunoblotting: PMID 15911881]
   occurs in: synaptic vesicle membrane (part of retina) [PMID 15911881]
2. activity of Cplx3 [cell fractionation, cell-based assay, cell-free assay, confocal microscopy, direct assay, immunodetection assay, knockout, over expression analysis, qualitative western immunoblotting: PMID 15911881]
   occurs in: synaptic vesicle membrane (part of cerebral cortex) [PMID 15911881]
3. activity of Cplx3 [cell fractionation, cell-based assay, cell-free assay, confocal microscopy, direct assay, immunodetection assay, knockout, over expression analysis, qualitative western immunoblotting: PMID 15911881]
   occurs in: synaptic vesicle membrane (part of hippocampal formation) [PMID 15911881]